Organism: Sus scrofa
Source: miRTarBase
Content: experimentally tested microRNA to target interactions; genes are those of the organism named

Repressed targets with strong evidence (1):
- ITGB1 (integrin subunit beta 1): Luciferase reporter assay (site AAUGUCUGGUGCUU, AAUGUCUCAUGCUU); PMID 28280141

microRNA: hsa-miR-29a-3p
